iJR904: Citric Acid Cycle
Organism: Escherichia coli str. K-12 substr. MG1655
13 reactions and 25 genes.

reaction | equation | compartment | EC | gene rule | PMID
ACONT: Aconitate hydratase | Citrate <-> Isocitrate | cytosol | 4.2.1.3 | acnA or acnB | -
ICDHyr: Isocitrate dehydrogenase (NADP) | Isocitrate + NADP+ <-> 2-Oxoglutarate + CO2 + NADPH | cytosol | 1.1.1.42 | icd | -
AKGDH: 2-Oxogluterate dehydrogenase | 2-Oxoglutarate + CoA + NAD+ -> CO2 + NADH + Succinyl-CoA | cytosol | 1.2.1.52, 2.3.1.61, 1.8.1.4, 1.2.4.2 | sucB and lpd and sucA | -
SUCOAS: Succinyl-CoA synthetase (ADP-forming) | ATP + CoA + Succinate <-> ADP + Phosphate + Succinyl-CoA | cytosol | 6.2.1.5 | sucC and sucD | -
CITL: Citrate lyase | Citrate -> Acetate + Oxaloacetate | cytosol | 4.1.3.6 | citF and citE and citD | -
CS: Citrate synthase | Acetyl-CoA + H2O + Oxaloacetate -> Citrate + CoA + H+ | cytosol | 2.3.3.16, 2.3.3.1, 2.3.3.3 | gltA | -
MDH: Malate dehydrogenase | L-Malate + NAD+ <-> H+ + NADH + Oxaloacetate | cytosol | 1.1.1.37, 1.1.1.299 | mdh | -
FRD2: Fumarate reductase | Fumarate + Menaquinol 8 -> Menaquinone 8 + Succinate | cytosol | - | frdD and frdA and frdB and frdC | -
MDH3: Malate dehydrogenase (menaquinone 8 as acceptor) | L-Malate + Menaquinone 8 -> Menaquinol 8 + Oxaloacetate | cytosol | - | mqo | -
SUCD1: Succinate dehydrogenase | FAD + Succinate -> FADH2 + Fumarate | cytosol | 1.3.5.1 | sdhD and sdhC and sdhA and sdhB | -
FRD3: Fumarate reductase | 2-Demethylmenaquinol 8 + Fumarate -> 2-Demethylmenaquinone 8 + Succinate | cytosol | 1.3.99.1 | frdD and frdA and frdB and frdC | -
FUM: Fumarase | Fumarate + H2O <-> L-Malate | cytosol | 4.2.1.2 | fumA or fumC or fumB | -
MDH2: Malate dehydrogenase (ubiquinone 8 as acceptor) | L-Malate + Ubiquinone-8 -> Oxaloacetate + Ubiquinol-8 | cytosol | - | mqo | -

Genes: acnA, acnB, sucB, lpd, sucA, citF, citE, citD, gltA, frdD, frdA, frdB, frdC, fumA, fumC, fumB, icd, mdh, mqo, sdhD, sdhC, sdhA, sdhB, sucC, sucD